# NCOA2, nuclear receptor coactivator 2 (Homo sapiens)

Lipid-related gene in the LIPID MAPS Proteome Database (LMP004097). Gene ID 10499. UniProt Q15596.

Synonyms: GRIP1; KAT13C; NCoA-2; SRC2; TIF2; bHLHe75
Map Location: 8q13.3
Summary: The NCOA2 gene encodes nuclear receptor coactivator 2, which aids in the function of nuclear hormone receptors. Nuclear hormone receptors are conditional transcription factors that play important roles in various aspects of cell growth, development, and homeostasis by controlling expression of specific genes. Members of the nuclear hormone receptor superfamily, which includes the 5 steroid receptors and class II nuclear receptors (see below), are structurally characterized by 3 distinct domains: an N-terminal transcriptional activation domain, a central DNA-binding domain, and a C-terminal hormone-binding domain. Before the binding of hormone, steroid receptors, which are sometimes called class I of the nuclear hormone receptor family, remain inactive in a complex with heat-shock protein-90 (MIM 140571) and other stress family proteins. Binding of hormone induces critical conformational changes in steroid receptors that cause them to dissociate from the inhibitory complex, bind as homodimers to specific DNA enhancer elements associated with target genes, and modulate that gene's transcription. After binding to enhancer elements, transcription factors require transcriptional coactivator proteins to mediate their stimulation of transcription initiation (Hong et al., 1997 [PubMed 9111344]).[supplied by OMIM, Nov 2010]
Disease: Note=Chromosomal aberrations involving NCOA2 may be a cause of acute myeloid leukemias. Inversion inv(8)(p11;q13) generates the KAT6A-NCOA2 oncogene, which consists of the N- terminal part of KAT6A and the C-terminal part of NCOA2/TIF2. KAT6A-NCOA2 binds to CREBBP and disrupts its function in transcription activation.
Function: Transcriptional coactivator for steroid receptors and nuclear receptors. Coactivator of the steroid binding domain (AF- 2) but not of the modulating N-terminal domain (AF-1). Required with NCOA1 to control energy balance between white and brown adipose tissues. Critical regulator of glucose metabolism regulation, acts as RORA coactivator to specifically modulate G6PC expression. Involved in the positive regulation of the transcriptional activity of the glucocorticoid receptor NR3C1 by sumoylation enhancer RWDD3. {ECO
Similarity: Belongs to the SRC/p160 nuclear receptor coactivator family.
Similarity: Contains 1 bHLH (basic helix-loop-helix) domain.
Similarity: Contains 1 PAS (PER-ARNT-SIM) domain.
Subcellular Location: Nucleus.
Subunit: Present in a complex containing NCOA3, IKKA, IKKB, IKBKG and CREBBP. Interacts (via C-terminus) with CREBBP. Interacts with ESR1, HIF1A, NCOA1, APEX, NR3C1, NR3C2, CARM1, RARA, and RXRA. Present in a complex containing CARM1 and EP300/P300. Interacts with CASP8AP2 and TTLL5/STAMP. Interacts with PSMB9 and DDX5. Interacts (via LXXLL 1, 2 and 3 motifs) with RORA and RORC (via AF-2 motif). Interacts with RWDD3. {ECO
KEGG pathways: Thyroid hormone signaling pathway
Reactome pathways: Transcriptional activation of mitochondrial biogenesis
GO function: chromatin binding (IEA); histone acetyltransferase activity (IEA); ligand-dependent nuclear receptor binding (IPI); ligand-dependent nuclear receptor transcription coactivator activity (IDA); nuclear hormone receptor binding (IPI); signal transducer activity (IEA); thyroid hormone receptor coactivator activity (IEA); transcription coactivator activity (ISS)
GO process: cellular lipid metabolic process (TAS); negative regulation of transcription from RNA polymerase II promoter (IEA); positive regulation of transcription from RNA polymerase II promoter (IEA); regulation of glucose metabolic process (IEA); regulation of transcription, DNA-templated (NAS); small molecule metabolic process (TAS); transcription, DNA-templated (IEA)
GO component: cytoplasm (IEA); nucleoplasm (TAS)
Domains: Domain of unknown function DUF1518; Myc-type, basic helix-loop-helix (bHLH) domain; Nuclear receptor coactivator; Nuclear receptor coactivator 2; Nuclear receptor coactivator Src-1; Nuclear receptor coactivator, Ncoa-type, interlocking; Nuclear receptor coactivator, interlocking; PAC motif; PAS domain; PAS_fold; Steroid receptor coactivator